# (Gal)2 (GlcNAc)4 (LFuc)1 (Man)3 (Neu5Ac)3 (Asn)1
KEGG glycan G02846

Properties:
Mass: 2643.4 (Asn)
Composition: (Gal)2 (GlcNAc)4 (LFuc)1 (Man)3 (Neu5Ac)3 (Asn)1

Cross-references:
CCSD
GlyTouCan: G75097MF
JCGGDB: JCGG-STR016387
